Automatic matches of the figure's words to Homo sapiens gene names (unchecked): OMP, PUDP, PC
Automatic matches of the figure's words to Mus musculus gene names (unchecked): Omp, Pudp, hb, pc, am

Caption: The cell line is shown without and upon various treatment regimens (OMP, 5-FU or 5-FU+OMP combination). The nodes of this network symbolize metabolite signals, their colours correspond to relative signal intensity (when compared to an external standard) as indicated in the heatmap scale below. The signal intensity is linearly related to the intracellular concentration. The background of the nodes are left blank when the signal intensity is out of the range indicated by the heatmap scale. The lines between the boxes symbolize strongly simplified metabolic pathways. The colors of these lines indicate significant differences of the signal intensity ratios of the connected metabolites compared to the control group when orange (p<0.05), red lines indicate p<0.01. Upon OMP, the PC/Cho ratios are significantly lower compared to control. Furthermore the acetate/FACH2 ratio is significantly decreased in the OMP group. The latter also showed a higher CH = CH level, the ratio to FACH2 is, however, decreased. Upon 5-FU and 5-FU+OMP, similar changes could be observed. Furthermore, in contrast to ASPC-1 cells, the Ala/Gln/AMP pathway is also involved. Abbreviations: Gln - glutamine, Ala - alanine, PC - phosphatidylcholine, Cho - Choline. Lac1+FACH2 - methyl group signal of lactate and methylene groups of the fatty acids, Lac2 - methylene group of lactate, CH = CH - protons of methin groups of unsaturated fatty acids.
Paper: Omeprazole Inhibits Proliferation and Modulates Autophagy in Pancreatic Cancer Cells. Andrej Udelnow, et al. PLoS One. 2011;6(5):e20143. PMC3101238, F7
Pathway figure: Omeprazole Inhibits Proliferation and Modulates Autophagy in Pancreatic Cancer Cells
